Pathway figure: Crosstalk effect between ferrous and other ions metabolism in ferroptosis for therapy of cancer
Paper: The crosstalk effect between ferrous and other ions metabolism in ferroptosis for therapy of cancer. Kun Ke, et al. Front Oncol. 2022;12:916082. PMC9413412, F1
Candidate Homo sapiens genes, from OCR of the figure and alias matching: SLC7A11, GPX4, SLC3A2, LPCAT3, ACSL4, POR, STEAP3, DPP4, MAPK14
Candidate Mus musculus genes, from OCR of the figure and alias matching: Slc7a11, Gpx4, Slc3a2, Lpcat3, Acsl4, Por, Steap3, Dpp4, Mapk14

Caption: The core signaling pathway of ferroptosis. Ferroptosis is a special type of cell death characterized by excessive accumulation of reactive oxygen species and lipid peroxidation. It is induced by the imbalance of oxidation and anti-oxidation. On the one hand, ferroptosis is induced by the accumulation of ROS from iron-induced Fenton reaction, NOX family and mitochondrion dysfunction. On the other hand, ferroptosis is prevented by anti-oxidation systems including the GSH-GPX4 pathway, FSP1-CoQ10 pathway, GCH1-BH4 pathway and NRF2-HMOX1/MT1G pathway. SLC7A11, solute carrier family 7 member 11; SLC3A2, solute carrier family 3 member 2; TXNRD1, thioredoxin reductase 1; GSH, glutathione; GPX4, glutathione peroxidase 4; FSP1, ferroptosis suppressor protein 1; GCH1, GTP Cyclohydrolase 1; NRF2(NFE2L2), nuclear factor erythroid 2-related factor 2; HO-1, also known as HMOX1, heme oxygenase-1; ACSL4, acyl-CoA synthetase long-chain family member 4; LPCAT3, lysophosphatidylcholine acyltransferase 3; DPP4, dipeptidyl peptidase 4; MAPK14, mitogen-activated protein kinase 14; ALOX, arachidonate lipoxygenase; POR, cytochrome P450 oxidoreductase; TFR1, transferrin receptor 1; TF, transferrin; FPN, ferroportin; DMT1, divalent metal transporter 1; LIP, labile iron pool; BSO, buthionine sulfoximine.
